Pathway: chorismate biosynthesis
Organism: Escherichia coli (strain SE11)

Class: Metabolic intermediate biosynthesis

Sub-pathway: chorismate from D-erythrose 4-phosphate and phosphoenolpyruvate
Step 2 of 7: 3-dehydroquinate synthase, gene aroB (ECSE_3650), UniProt B6I2U7, EC 4.2.3.4
  7-phospho-2-dehydro-3-deoxy-D-arabino-heptonate = 3-dehydroquinate + phosphate [RHEA:21968]
  Cofactors: Co(2+), Zn(2+), NAD(+)
  Location: Cytoplasm
  Function: Catalyzes the conversion of 3-deoxy-D-arabino-heptulosonate 7-phosphate (DAHP) to dehydroquinate (DHQ).
  Evidence for the pathway: by sequence model
Step 3 of 7: 3-dehydroquinate dehydratase, gene aroD (ECSE_1816), UniProt B6IBD3, EC 4.2.1.10
  3-dehydroquinate = 3-dehydroshikimate + H2O [RHEA:21096]
  Function: Involved in the third step of the chorismate pathway, which leads to the biosynthesis of aromatic amino acids. Catalyzes the cis-dehydration of 3-dehydroquinate (DHQ) and introduces the first double bond of the aromatic ring to yield 3-dehydroshikimate.
  Evidence for the pathway: by sequence model
Step 4 of 7: Shikimate dehydrogenase (NADP(+)), gene aroE (ECSE_3556), UniProt B6I1Z5, EC 1.1.1.25
  shikimate + NADP(+) = 3-dehydroshikimate + NADPH + H(+) [RHEA:17737]
  Evidence for the pathway: by sequence model
Step 4 of 7: Quinate/shikimate dehydrogenase, gene ydiB (ECSE_1815), UniProt B6IBD2, EC 1.1.1.282
  L-quinate + NAD(+) = 3-dehydroquinate + NADH + H(+) [RHEA:22364]
  L-quinate + NADP(+) = 3-dehydroquinate + NADPH + H(+) [RHEA:18425]
  shikimate + NADP(+) = 3-dehydroshikimate + NADPH + H(+) [RHEA:17737]
  shikimate + NAD(+) = 3-dehydroshikimate + NADH + H(+) [RHEA:17741]
  Function: The actual biological function of YdiB remains unclear, nor is it known whether 3-dehydroshikimate or quinate represents the natural substrate. Catalyzes the reversible NAD-dependent reduction of both 3-dehydroshikimate (DHSA) and 3-dehydroquinate to yield shikimate (SA) and quinate, respectively. It can use both NAD or NADP for catalysis, however it has higher catalytic efficiency with NAD.
  Evidence for the pathway: by sequence model
Step 5 of 7: Shikimate kinase 2, gene aroL (ECSE_0409), UniProt B6HZI8, EC 2.7.1.71
  shikimate + ATP = 3-phosphoshikimate + ADP + H(+) [RHEA:13121]
  Cofactors: Mg(2+)
  Location: Cytoplasm
  Function: Catalyzes the specific phosphorylation of the 3-hydroxyl group of shikimic acid using ATP as a cosubstrate.
  Evidence for the pathway: by sequence model
Step 6 of 7: 3-phosphoshikimate 1-carboxyvinyltransferase, gene aroA (ECSE_0967), UniProt B6I8Y0, EC 2.5.1.19
  3-phosphoshikimate + phosphoenolpyruvate => 5-O-(1-carboxyvinyl)-3-phosphoshikimate + phosphate [RHEA:21256]
  Location: Cytoplasm
  Function: Catalyzes the transfer of the enolpyruvyl moiety of phosphoenolpyruvate (PEP) to the 5-hydroxyl of shikimate-3-phosphate (S3P) to produce enolpyruvyl shikimate-3-phosphate and inorganic phosphate.
  Evidence for the pathway: by sequence model
Step 7 of 7: Chorismate synthase, gene aroC (ECSE_2638), UniProt B6I4X6, EC 4.2.3.5
  5-O-(1-carboxyvinyl)-3-phosphoshikimate = chorismate + phosphate [RHEA:21020]
  Cofactors: FMNH2
  Evidence for the pathway: by sequence model
